Left side:
- (3R)-3-hydroxydecanoyl-CoA [(R)-3-hydroxydecanoyl-CoA(4−)]: CHEBI:74272; formula C31H50N7O18P3S, charge -4; SMILES CCCCCCC[C@@H](O)CC(=O)SCCNC(=O)CCNC(=O)[C@H](O)C(C)(C)COP(=O)([O-])OP(=O)([O-])OC[C@H]1O[C@@H](n2cnc3c(N)ncnc32)[C@H](O)[C@@H]1OP(=O)([O-])[O-]
Right side:
- (2E)-decenoyl-CoA [trans-dec-2-enoyl-CoA(4−)]: CHEBI:61406; formula C31H48N7O17P3S, charge -4; SMILES CCCCCCC/C=C/C(=O)SCCNC(=O)CCNC(=O)[C@H](O)C(C)(C)COP(=O)([O-])OP(=O)([O-])OC[C@H]1O[C@@H](n2cnc3c(N)ncnc32)[C@H](O)[C@@H]1OP(=O)([O-])[O-]
- H2O [water]: CHEBI:15377; formula H2O, charge 0; SMILES O
Reaction SMILES (left to right): CCCCCCC[C@@H](O)CC(=O)SCCNC(=O)CCNC(=O)[C@H](O)C(C)(C)COP(=O)([O-])OP(=O)([O-])OC[C@H]1O[C@@H](N2C=NC3=C2N=CN=C3N)[C@H](O)[C@@H]1OP(=O)([O-])[O-]>>CCCCCCC/C=C/C(=O)SCCNC(=O)CCNC(=O)[C@H](O)C(C)(C)COP(=O)([O-])OP(=O)([O-])OC[C@H]1O[C@@H](N2C=NC3=C(N)N=CN=C32)[C@H](O)[C@@H]1OP(=O)([O-])[O-].[H]O[H]
Status: approved, chemically balanced.

Enzymes curated in Swiss-Prot (5 proteins, 4 organisms):
- Homo sapiens (Human): HSD17B4, Peroxisomal multifunctional enzyme type 2 (P51659; physiological direction right-to-left; experimental; PMID:10671535)
- Mycobacterium tuberculosis (strain ATCC 25618 / H37Rv): htdY, 3-hydroxyacyl-thioester dehydratase Y (I6YBZ8; experimental; PMID:17240207, PMID:19136596); htdZ, 3-hydroxyacyl-thioester dehydratase Z (P9WNP3; experimental; PMID:18375556, PMID:19136596)
- Mus musculus (Mouse): Hsd17b4, Peroxisomal multifunctional enzyme type 2 (P51660; physiological direction right-to-left; by similarity)
- Rattus norvegicus (Rat): Hsd17b4, Peroxisomal multifunctional enzyme type 2 (P97852; physiological direction right-to-left; by similarity)

Literature: PMID:18375556, PMID:17240207, PMID:19136596, PMID:10671535

These participants make up RHEA:45992: (3R)-3-hydroxydecanoyl-CoA = (2E)-decenoyl-CoA + H2O
Gene Ontology function: GO:0018812 3-hydroxyacyl-CoA dehydratase activity
Specific form of: (2E)-decenoyl-CoA + H2O = 3-hydroxydecanoyl-CoA (RHEA:46352); a medium-chain (3R)-hydroxyacyl-CoA = a medium-chain (2E)-enoyl-CoA + H2O (RHEA:78867)
